MNXR166104: L-ornithine N(alpha)-acyltransferase

Reaction: holo-[ACP] (MNXM1091285) + a lyso-ornithine lipid (MNXM742211) = a (3R)-hydroxyacyl-[ACP] (MNXM1091346) + L-ornithine (MNXM741175)
Not balanced or not checked.
Compounds:
- holo-[ACP] (MNXM1091285; rheaG:9685)
- a lyso-ornithine lipid (MNXM742211; chebi:138482), C8H15N2O4*, charge 0, SMILES [*][C@@H](O)CC(=O)N[C@@H](CCC[NH3+])C(=O)[O-]
- a (3R)-hydroxyacyl-[ACP] (MNXM1091346; rheaG:9945)
- L-ornithine (MNXM741175; chebi:46911), C5H13N2O2, charge 1, SMILES [NH3+]CCC[C@H]([NH3+])C(=O)[O-]
EC numbers: 2.3.2.30 (L-ornithine N(alpha)-acyltransferase)

The same reaction in each source database:
- Rhea 20633: a (3R)-hydroxyacyl-[ACP] + L-ornithine = a lyso-ornithine lipid + holo-[ACP] + H(+)
